EXOSC9: innate immunity interactions
Curated in InnateDB. Organism: Homo sapiens.

- EXOSC9 and PIN1 physically associate with HNRNPD (physical association). anti bait coimmunoprecipitation, eosinophilic myeloblast, peripheral blood, PMID 16273101
- EXOSC9 physically associates with HNRNPD (physical association). anti bait coimmunoprecipitation, eosinophilic myeloblast, peripheral blood, PMID 16273101
- EXOSC9 physically associates with TGFB1 mRNA (physical association). anti bait coimmunoprecipitation, eosinophilic myeloblast, peripheral blood, PMID 18188456